Reaction: (R)-(+)-citronellol + NADP(+) = H(+) + (S)-(-)-citronellal + NADPH
Mass and charge balanced.
Compounds:
- (R)-(+)-citronellol (MNXM1370708; chebi:10360), C10H20O, charge 0, SMILES CC(C)=CCC[C@@H](C)CCO
- NADP(+) (MNXM5; chebi:58349), C21H25N7O17P3, charge -3, SMILES NC(=O)C1=CC=C[N+]([C@@H]2O[C@H](COP(=O)([O-])OP(=O)([O-])OC[C@H]3O[C@@H](N4C=NC5=C4N=CN=C5N)[C@H](OP(=O)([O-])[O-])[C@@H]3O)[C@@H](O)[C@H]2O)=C1
- H(+) (MNXM1; mnx:PROTON), H, charge 1, SMILES [H+]
- (S)-(-)-citronellal (MNXM6560; chebi:368), C10H18O, charge 0, SMILES CC(C)=CCC[C@H](C)CC=O
- NADPH (MNXM738702; chebi:57783), C21H26N7O17P3, charge -4, SMILES NC(=O)C1=CN([C@@H]2O[C@H](COP(=O)([O-])OP(=O)([O-])OC[C@H]3O[C@@H](N4C=NC5=C4N=CN=C5N)[C@H](OP(=O)([O-])[O-])[C@@H]3O)[C@@H](O)[C@H]2O)C=CC1

The same reaction in each source database:
- ModelSEED: NADP + beta-Citronellol = NADPH + H+ + (S)-(-)-Citronellal

Names: alcohol dehydrogenase [NAD(P)+]; ALCOHOL-DEHYDROGENASE-NADP+-RXN.c.metaexp.CPD-12877_CPD-7986_NADP_NADPH; alcohol dehydrogenase [NAD(P)]; alcohol:NAD(P)+ oxidoreductase; aldehyde reductase (NADPH/NADH); retinal reductase; alcohol dehydrogenase [NAD(P)(+)]
EC numbers: 1.1.1.71 (alcohol dehydrogenase [NAD(P)(+)])
Source identifiers: ModelSEED rxn35927
MetaNetX MNXR181262
